# EPHB3
Organism: Homo sapiens

Complexes listed under this subunit:
EPHB3 x3 [PDB; PDB:3p1i, PDB:3zfy]